a7/b1 integrin
Type: complex
Organism: Homo sapiens
Identifier: SIGNOR-C126
Members: ITGB1, ITGA7

Curated causal relations that act on it:
1. CIB2 (Calcium and integrin-binding family member 2) up-regulates the activity of a7/b1 integrin (complex) by binding.
  Evidence (PMID 35408910; Homo sapiens): So far, two integrins have been found to interact with CIB2: αIIbβ3 is expressed by platelets and megakaryocytes and, apparently, a common target for all CIB family members, at odds with α7Bβ1D, which seems to be CIB2-specific and is expressed in skeletal muscles.
2. Laminin-1 (complex: LAMB1, LAMC1, LAMA1) up-regulates the activity of a7/b1 integrin (complex) by binding.
  Evidence (PMID 1839357): By using specific proteolytically derived fragments of laminin, it was determined that the alpha 7 beta 1 complex binds selectively to the E8 region, which represents part of the long arm of laminin.
3. TGFBI (Transforming growth factor-beta-induced protein ig-h3) up-regulates the activity of a7/b1 integrin (complex) by binding.
  Evidence (PMID 26387839): BIGH3 binds molecules of the ECM, including fibronectin, laminin and different collagens ( Hashimoto et al., 1997 ; Hanssen et al., 2003) and serves as a ligand for several integrins BIGH3 has been shown to interact with α3β1, αvβ3, αvβ5, α1β1, α6β4 and α7β1 integrin heterodimers
4. TNC (Tenascin) up-regulates the activity of a7/b1 integrin (complex) by binding.
  Evidence (PMID 19838819; Homo sapiens): Cells can interact with tenascin-C via cell-surface receptors including integrins α2β1,α7β1, α9β1 and αvβ3, syndecans 1 and 4, annexin II, and epidermal growth factor receptor (EGFR) amongst others (Fig. 1, Table 1).
5. ITGA7 (Integrin alpha-7) is a component of a7/b1 integrin (complex).
  Evidence (PMID 10199978; Homo sapiens, myoblast, skeletal muscle fiber): The alpha7beta1 integrin is a laminin receptor on the surface of skeletal myoblasts and myofibers. Alternative forms of both the alpha7 and beta1 chains are expressed in a developmentally regulated fashion during myogenesis. These different alpha7beta1 isoforms localize at specific sites on myofibers and appear to have distinct functions in skeletal muscle.
6. ITGB1 (Integrin beta-1) is a component of a7/b1 integrin (complex).
  Evidence (PMID 10199978; Homo sapiens, myoblast, skeletal muscle fiber): The alpha7beta1 integrin is a laminin receptor on the surface of skeletal myoblasts and myofibers. Alternative forms of both the alpha7 and beta1 chains are expressed in a developmentally regulated fashion during myogenesis. These different alpha7beta1 isoforms localize at specific sites on myofibers and appear to have distinct functions in skeletal muscle.